# C2c-C5a:N1b+*-*+O5a:N1a+N2b-N1a+N1b; N2b-N1b:*-*:C2c+O1b-C5a+O1b
KEGG reaction class RC03181 (atom-type changes at the reaction centre, the different atoms and the matched atoms)

Substrate-product pairs:
* N(omega)-Hydroxyarginine / Hydroxyurea

Reactions:
* N(omega)-Hydroxyarginine + H2O <=> L-Ornithine + Hydroxyurea (R10466)

Pathways:
* Biosynthesis of various antibiotics (rn00998)
* Metabolic pathways (rn01100)
* Biosynthesis of secondary metabolites (rn01110)

Orthologs:
* Nomega-hydroxy-L-arginine amidinohydrolase [EC:3.5.3.25] (K19723)
